Comparison of the pathway of programmed cell death in C
Deciphering the rules of programmed cell death to improve therapy of cancer and other diseases. Andreas Strasser, et al. EMBO J. 2011 Sep 14;30(18):3667-3683. PMC3173800, F1

Comparison of the pathway of programmed cell death in C. elegans with the major one in vertebrates. The worm has a homologue of Bcl-2 (CED-9), of its BH3-only apoptosis inducers (EGL-1), of the caspase-activator Apaf-1 (CED-4) and of the proteolytic caspases (CED-3). However, a striking difference is that CED-9 directly binds and inhibits CED-4, until CED-4 is displaced by EGL-1, whereas vertebrate Bcl-2 does not bind to Apaf-1 but instead prevents the activation of its pro-apoptotic siblings Bax and Bak, thereby preventing their permeabilisation of the MOM and release of cytochrome c (cyt c), an essential cofactor for Apaf-1.

Automatic matches of the figure's words to Caenorhabditis elegans gene names (unchecked): egl-1, ced-9, ced-4, ced-3
